# C1a-C2a:*-*:O2a-O0; O2a-O0:C8y-*:C1a-C2a
KEGG reaction class RC01533 (atom-type changes at the reaction centre, the different atoms and the matched atoms)

Substrate-product pairs
- Formaldehyde / 4-Methoxybenzoate
- Formaldehyde / Thebaine
- Formaldehyde / Codeine
- Formaldehyde / Vanillate
- Formaldehyde / 5,5'-Dehydrodivanillate

Reactions
- 4-Methoxybenzoate + Reduced acceptor + Oxygen <=> 4-Hydroxybenzoate + Formaldehyde + Acceptor + H2O (R01306)
- Morphine + [Oxidized NADPH---hemoprotein reductase] + Formaldehyde + H2O <=> Codeine + [Reduced NADPH---hemoprotein reductase] + Oxygen (R03697)
- Thebaine + 2-Oxoglutarate + Oxygen <=> Oripavine + Formaldehyde + Succinate + CO2 (R05127)
- Vanillate + Oxygen + NADH + H+ <=> 3,4-Dihydroxybenzoate + NAD+ + H2O + Formaldehyde (R05274)
- 5,5'-Dehydrodivanillate + Oxygen + NADPH + H+ <=> 2,2',3-Trihydroxy-3'-methoxy-5,5'-dicarboxybiphenyl + NADP+ + H2O + Formaldehyde (R09275)
- Codeine + 2-Oxoglutarate + Oxygen <=> Morphine + Formaldehyde + Succinate + CO2 (R09402)

Orthologs
- vanillate monooxygenase [EC:1.14.13.82] (K03862)
- vanillate monooxygenase ferredoxin subunit (K03863)
- codeine 3-O-demethylase [EC:1.14.11.32] (K14975)
- 5,5'-dehydrodivanillate O-demethylase oxygenase subunit [EC:1.14.13.-] (K15060)
- cytochrome P450 family 2 subfamily D6 [EC:1.14.14.1] (K17712)
- 4-methoxybenzoate monooxygenase (O-demethylating) [EC:1.14.99.15] (K22553)
- 5,5'-dehydrodivanillate O-demethylase ferredoxin subunit (K24244)
- 5,5'-dehydrodivanillate O-demethylase ferredoxin reductase subunit [EC:1.18.1.-] (K24245)
